Reaction: UDP + H(+) + 3''-deamino-3''-hydroxykanamycin B = neamine + UDP-alpha-D-glucose
Mass and charge balanced.
Compounds:
- UDP (MNXM1102128; chebi:58223), C9H11N2O12P2, charge -3, SMILES O=C1C=CN([C@@H]2O[C@H](COP(=O)([O-])OP(=O)([O-])[O-])[C@@H](O)[C@H]2O)C(=O)N1
- H(+) (MNXM1; mnx:PROTON), H, charge 1, SMILES [H+]
- 3''-deamino-3''-hydroxykanamycin B (MNXM97658; chebi:72944), C18H40N4O11, charge 4, SMILES [NH3+]C[C@H]1O[C@H](O[C@H]2[C@H](O)[C@@H](O[C@H]3O[C@H](CO)[C@@H](O)[C@H](O)[C@H]3O)[C@H]([NH3+])C[C@@H]2[NH3+])[C@H]([NH3+])[C@@H](O)[C@@H]1O
- neamine (MNXM12436; chebi:65076), C12H30N4O6, charge 4, SMILES [NH3+]C[C@H]1O[C@H](O[C@H]2[C@H](O)[C@@H](O)[C@H]([NH3+])C[C@@H]2[NH3+])[C@H]([NH3+])[C@@H](O)[C@@H]1O
- UDP-alpha-D-glucose (MNXM1364019; chebi:58885), C15H22N2O17P2, charge -2, SMILES O=C1C=CN([C@@H]2O[C@H](COP(=O)([O-])OP(=O)([O-])O[C@H]3O[C@H](CO)[C@@H](O)[C@H](O)[C@H]3O)[C@@H](O)[C@H]2O)C(=O)N1

The same reaction in each source database:
- KEGG: UDP-glucose + Neamine <=> UDP + 3''-Deamino-3''-hydroxykanamycin B
- MetaCyc: UDP-alpha-D-glucose + neamine => 3''-deamino-3''-hydroxykanamycin B + UDP + H+
- Rhea: neamine + UDP-alpha-D-glucose = 3''-deamino-3''-hydroxykanamycin B + UDP + H(+)
- ModelSEED: UDP-glucose + Neamine = UDP + 3''-deamino-3''-hydroxykanamycin B

Names: UDP-alpha-D-glucose:neamine alpha-D-glucosyltransferase; neamine glucosyltransferase; RXN-13149.c; 2'-deamino-2'-hydroxyneamine 1-alpha-D-kanosaminyltransferase
EC numbers: 2.4.1.-; 2.4.1.301 (2'-deamino-2'-hydroxyneamine 1-alpha-D-kanosaminyltransferase)
Source identifiers: KEGG R11272, MetaCyc RXN-13149, Rhea 35923, ModelSEED rxn23422
MetaNetX MNXR143728
